SRRT: pathway-derived functional interactions
Reactome functional interaction network. Organism: Homo sapiens.

SRRT acts on [catalysis, same complex, shared input] ACIN1, AQR, BCAS2, BUD13, BUD31, C9ORF78, CACTIN, CASC3, CCAR1, CCDC12, CDC40, CDC5L, CHERP, CRNKL1, CTNNBL1, CWC15, CWC22, CWC25, CWC27, DDX41, DDX42, DDX46, DHX16, DHX35, DHX38, DHX8, DNAJC8, EIF4A3, FAM32A, FAM50A, GPATCH1, GPKOW, HSPA8, ISY1, LENG1, MAGOH, MAGOHB, MFAP1, NKAP, NSRP1, PHF5A, PLRG1, PNN, PPIE, PPIG, PPIL1, PPIL2, PPIL3, PPIL4, PPP1R8, PPWD1, PRCC, PRKRIP1, PRPF18, PRPF19, PRPF38A, PUF60, RBM17, RBM22, RBM5, RBM8A, RBMX2, RNF113A, RNPS1, SAP18, SDE2, SF3A1, SF3A2, SF3A3, SF3B1, SF3B2, SF3B3, SF3B4, SF3B5, SF3B6, SLU7, SMNDC1, SNIP1, SNRPA1, SNRPB2, SNRPN, SNW1, STEEP1, SYF2, TCERG1, U2SURP, UBL5, UPF3B, WBP4, WDR70, XAB2, YJU2, ZMAT2, ZNF830.
SRRT acts on [catalysis, shared input] CWF19L2, GCFC2, TFIP11.
SRRT acts on and is acted on by [catalysis, same complex, shared input] DHX15, PQBP1, SNRPB, SNRPD1, SNRPD2, SNRPD3, SNRPE, SNRPF, SNRPG, WBP11.
SRRT is acted on by [activation, same complex] PCF11.
SRRT is acted on by [activation] SSU72.
SRRT is functionally linked, without direction, to [same complex, shared input] ALYREF, C1D, CCNK, CCNT1, CCNT2, CDK7, CDK9, DDX23, DDX39B, DDX5, DHX9, DIS3, EFTUD2, ELL, ELL2, ELL3, EXOSC1, EXOSC10, EXOSC2, EXOSC3, EXOSC4, EXOSC5, EXOSC6, EXOSC7, EXOSC8, EXOSC9, FUS, GTF2A1, GTF2A2, GTF2B, GTF2E1, GTF2E2, GTF2F1, GTF2F2, HNRNPA1, HNRNPA2B1, HNRNPA3, HNRNPC, HNRNPD, HNRNPF, HNRNPH1, HNRNPH2, HNRNPK, HNRNPL, HNRNPM, HNRNPR, HNRNPU, HTATSF1, ICE1, ICE2, IK, INTS1, INTS10, INTS11, INTS12, INTS13, INTS14, INTS2, INTS3, INTS4, INTS5, INTS6, INTS7, INTS8, INTS9, LSM2, LSM3, LSM4, LSM5, LSM6, LSM7, LSM8, LUC7L3, MPHOSPH6, MTREX, NABP1, NABP2, NCBP1, NCBP2, PAPOLG, PCBP1, PCBP2, PHAX, POLR2A, POLR2B, POLR2C, POLR2D, POLR2E, POLR2F, POLR2G, POLR2H, POLR2I, POLR2J, POLR2K, POLR2L, POU2F1, POU2F2, PPIH, PRP4K, PRPF3, PRPF31, PRPF4, PRPF40A, PRPF6, PRPF8, PTBP1, RBM10, RBM25, RBM26, RBM27, RBM39, RBM42, RBM7, RBMX, RPAP2, RPRD1A, RPRD1B, RPRD2, SART1, SF1, SMU1, SNAPC1, SNAPC2, SNAPC3, SNAPC4, SNAPC5, SNRNP200, SNRNP27, SNRNP40, SNRNP70, SNRPA, SNRPC, SNU13, SP1, SRRM1, SRRM2, SRSF1, SRSF10, SRSF11, SRSF12, SRSF2, SRSF3, SRSF4, SRSF5, SRSF6, SRSF7, SRSF8, SRSF9, SUGP1, TAF11.
SRRT is functionally linked, without direction, to [same complex, shared input] TAF13, TAF5, TAF6, TAF8, TAF9, TBP, TRA2B, TXNL4A, U2AF1, U2AF1L4, U2AF2, USP39, YBX1, YTHDC1, YTHDC2, ZC3H18, ZC3H3, ZC3H8, ZCCHC8, ZNF143.
SRRT is functionally linked, without direction, to [same complex] CD2BP2, CLP1, CPSF1, CPSF2, CPSF3, CPSF4, CPSF6, CPSF7, CSTF1, CSTF2, CSTF2T, CSTF3, ELAVL1, ELAVL2, FIP1L1, HNRNPA0, HNRNPUL1, NUDT21, PABPN1, PAPOLA, SYMPK, WDR33, WDR82, ZC3H4, ZFC3H1.